7-cyano-7-deazaguanine biosynthesis in Campylobacter jejuni subsp. jejuni serotype O:6 (strain 81116 / NCTC 11828)

Class: Purine metabolism

Member: 7-cyano-7-deazaguanine synthase, gene queC (C8J_0015), UniProt A8FJH9, EC 6.3.4.20
  7-carboxy-7-carbaguanine + NH4(+) + 2 ATP => 7-cyano-7-carbaguanine + 2 AMP + 2 diphosphate + 2 H(+) [RHEA:27982]
  7-carboxy-7-carbaguanine + ATP + H(+) => 7-carboxyadenylyl-7-carbaguanine + diphosphate [RHEA:85175]
  7-carboxyadenylyl-7-carbaguanine + NH4(+) => 7-amido-7-carbaguanine + AMP + 2 H(+) [RHEA:85179]
  7-amido-7-carbaguanine + ATP => 7-iminomethyladenylyl-7-carbaguanine + diphosphate [RHEA:85183]
  7-iminomethyladenylyl-7-carbaguanine => 7-cyano-7-carbaguanine + AMP + H(+) [RHEA:85187]
  Cofactors: Zn(2+)
  Function: Catalyzes the ATP-dependent conversion of 7-carboxy-7-deazaguanine (CDG) to 7-cyano-7-deazaguanine (preQ(0)).
  Evidence for the pathway: by sequence model
